Text mining of the figure suggests these Homo sapiens genes: ATF4, ATG5, EIF2A

Caption: The potential mechanisms of inhibiting Perk-ATF4-P21 pathway to enhance the efficacy of MPPα-PDT. Antitumor ability of Mppα-PDT is improved by inhibiting PERK signaling, which is achieved by P21 regulating autophagy
Paper: Targeting PERK-ATF4-P21 axis enhances the sensitivity of osteosarcoma HOS cells to Mppα-PDT. Shenxi Zhong, et al. Aging (Albany NY). 2024 Feb 15;16(3). PMC10911341, F9
Pathway figure: Potential mechanisms of inhibiting Perk-ATF4-P21 pathway to enhance the efficacy of MPPAlpha-PDT
